Relations of Homo sapiens pregnenolone sulfate in Recon X, through Pathway Commons
Pathway Commons derived these pairs by rule from the database's reactions. Any PMIDs belong to those reactions, and may not test the pair.

pregnenolone sulfate is produced from 3'-phosphonato-5'-adenylyl sulfate(4-) [PMID 9799594, 11457664, 12145317]; pregnenolone [PMID 1606923, 9799594, 10049998, 11457664, 12145317]; sulfate [PMID 1606923, 10049998].
pregnenolone sulfate is used to produce pregnenolone [PMID 1606923, 10049998]; sulfate [PMID 1606923, 10049998].